MNXR176906: 2',4,4',6'-tetrahydroxychalcone:oxygen oxidoreductase

Reaction: aureusidin + H2O = O2 + butein
Mass and charge balanced.
Compounds:
- aureusidin (MNXM732100; chebi:18149), C15H10O6, charge 0, SMILES O=C1C2=C(O)C=C(O)C=C2O/C1=C\C1=CC(O)=C(O)C=C1
- H2O (WATER; mnx:WATER), H2O, charge 0, SMILES [H]O[H]
- O2 (MNXM735438; chebi:15379), O2, charge 0, SMILES O=O
- butein (MNXM736300; chebi:3237), C15H12O5, charge 0, SMILES O=C(/C=C/C1=CC(O)=C(O)C=C1)C1=C(O)C=C(O)C=C1
EC numbers: 1.21.3.6 (aureusidin synthase)

The same reaction in each source database:
- ModelSEED rxn24140 (2',4,4',6'-tetrahydroxychalcone:oxygen oxidoreductase; RXN-6242.c; aureusidin synthase): O2 + Butein = H2O + Aureusidin
- ModelSEED rxn24141 (2',4,4',6'-tetrahydroxychalcone:oxygen oxidoreductase; RXN-6242.v; aureusidin synthase): O2 + Butein = H2O + Aureusidin
